MNXR103002: Phospholipase A2 (phosphatidylethanolamine, n-C18:1) (periplasm)

Reaction: (9Z)-octadecenoate (MNXM1364393) + H(+) (MNXM1) + 1-Oleoylglycerophosphoethanolamine (Delta 9) (MNXM9584) = Phosphatidylethanolamine (dioctadec-11-enoyl, n-C18:1) (MNXM2150) + H2O (WATER)
Mass and charge balanced.
Compounds:
- (9Z)-octadecenoate (MNXM1364393; chebi:30823), C18H33O2, charge -1, SMILES CCCCCCCC/C=C\CCCCCCCC(=O)[O-]
- H(+) (MNXM1; mnx:PROTON), H, charge 1, SMILES [H+]
- 1-Oleoylglycerophosphoethanolamine (Delta 9) (MNXM9584; biggM:peole_hs), C23H46NO7P, charge 0, SMILES CCCCCCCC/C=C/CCCCCCCC(=O)OCC(O)COP(=O)(O)OCCN
- Phosphatidylethanolamine (dioctadec-11-enoyl, n-C18:1) (MNXM2150; biggM:pe181), C41H78NO8P, charge 0, SMILES CCCCCCC=CCCCCCCCCCC(=O)OCC(COP(=O)([O-])OCC[NH3+])OC(=O)CCCCCCCCCC=CCCCCCC
- H2O (WATER; mnx:WATER), H2O, charge 0, SMILES [H]O[H]

The same reaction in each source database:
- BiGG PLIPA2E181pp (Phospholipase A2 (phosphatidylethanolamine, n-C18:1) (periplasm)): 1-Acyl-sn-glycero-3-phosphoethanolamine (n-C18:1) + H+ + Octadecenoate (n-C18:1) = H2O H2O + Phosphatidylethanolamine (dioctadec-11-enoyl, n-C18:1)
- VMH PLIPA2E181: Water + phosphatidylethanolamine (dioctadec-11-enoyl, n-C18:1) => h + octadecenoate (n-C18:1) + 1-Acyl-sn-glycero-3-phosphoethanolamine (n-C18:1)
